Ortholog: two-component system, sporulation sensor kinase C
KEGG ortholog K07698
Symbol: kinC
EC: 2.7.13.3

Pathways
Two-component system (map02020)

Functional classification
KEGG Orthology (KO) > Brite Hierarchies > Protein families: metabolism > Protein kinases
KEGG Orthology (KO) > Brite Hierarchies > Protein families: signaling and cellular processes > Two-component system
Enzymes > 2. Transferases > 2.7  Transferring phosphorus-containing groups > 2.7.13  Protein-histidine kinases > 2.7.13.3  histidine kinase
Protein kinases > Histidine kinases > Spo family [OT]
Two-component system > Spo family > KinABCDE-Spo0FA (sporulation control)

Genes in model organisms
Bacillus subtilis subsp. subtilis 168: kinC

Cross-references
COG: COG0642
GO: 0000155

References
LeDeaux JR and Grossman AD. Isolation and characterization of kinC, a gene that encodes a sensor kinase homologous to the sporulation sensor kinases KinA and KinB in Bacillus subtilis. J Bacteriol 177:166-75 (1995) PMID:8002614
Jiang M et al. Multiple histidine kinases regulate entry into stationary phase and sporulation in Bacillus subtilis. Mol Microbiol 38:535-42 (2000) doi:10.1046/j.1365-2958.2000.02148.x
